Possible Homo sapiens genes, matched automatically to the figure's text: APC, CTNNB1, CCND1, IGF1, IGF1R, TSC2, TSC1, DEPTOR, STAT3, ELK1, GRB2, GAB1, RICTOR, LIF, LIFR, MT-CO2, MYC, CDK2, TNF, XIAP, CD40, TAC1, LTBR, CYLD, TRAF2, TRAF3, RELB, MLN
Possible Mus musculus genes, matched automatically to the figure's text: Apc, Ctnnb1, Ad, Ccnd1, Igf1, Igf1r, Tsc2, Tsc1, Deptor, Stat3, Grb2, ras, Gab1, Rictor, Lif, mt-Co2, Fasl, Myc, Cdk2, Tnf, Xiap, Cd40, Tac1, Ltbr, Cyld, Traf2, Traf3, Relb

Caption: Signal transduction pathways in MM: Interactions of VEGFR and IGF1R with their corresponding ligands VEGF and IGF1 leads to activation/phosphorylation of PI3K. This sequentially activates PDK-AKT-TSC1/2-mTOR cascade. Similarly, docking of GRB-SOS complex in response to activation by upstream molecules activates the RAS-RAF-MEK1/2-ERK1/2 signalling. The Wnt ligand binds to frizzled activating the Wnt-β-catenin pathway. β-catenin accumulates and translocates into the nucleus and regulates genes involved in adhesion, differentiation, proliferation and migration. Axin scaffolds β-catenin to induce proteasomal degradation. NF-kB is activated by upstream CD40, TAC1 and LTβR.
Paper: Current perspectives on interethnic variability in multiple myeloma: Single cell technology, population pharmacogenetics and molecular signal transduction. Manav Gandhi, et al. Transl Oncol. 2022 Nov;25:101532. PMC9478452, F1
Pathway figure: Current perspectives on interethnic variability in multiple myeloma: Single cell technology, population pharmacogenetics and molecular signal transduction
